Curated chemical-gene interactions, Comparative Toxicogenomics Database
Organism: Homo sapiens

Interactions in context:
- AKR1A1 protein results in increased reduction of the compound (PMID 10510318)
- AKR1B1 protein results in increased reduction of the compound (PMID 10510318)

Compound: 3-nitrobenzaldehyde (MeSH C050571)
